MNXR178538: RXN2GG-5225.c

Reaction: 7-methoxy, 4',5,6,7-tetrahydroxyisoflavone (MNXM489420) = irilone (MNXM57723)
Not balanced or not checked.
Compounds:
- 7-methoxy, 4',5,6,7-tetrahydroxyisoflavone (MNXM489420; seedM:cpd28834)
- irilone (MNXM57723; chebi:5970), C16H10O6, charge 0, SMILES O=C1C(C2=CC=C(O)C=C2)=COC2=C1C(O)=C1OCOC1=C2

The same reaction in each source database:
- ModelSEED rxn28818 (RXN2GG-5225.c): 7-methoxy, 4',5,6,7-tetrahydroxyisoflavone = 2 H+ + Irilone
